Class: enzyme

Ligands:
- myriocin (inhibitor, inhibition, selective; human; PMID 7794249)

Target: serine palmitoyltransferase long chain base subunit 3
Family: Serine palmitoyltransferase
Genes: human SPTLC3; mouse Sptlc3; rat Sptlc3